Pathway: dimethylallyl diphosphate biosynthesis
Organism: Campylobacter hominis (strain ATCC BAA-381 / DSM 21671 / CCUG 45161 / LMG 19568 / NCTC 13146 / CH001A)

Class: Isoprenoid biosynthesis

Sub-pathway: dimethylallyl diphosphate from (2E)-4-hydroxy-3-methylbutenyl diphosphate
Step 1 of 1: 4-hydroxy-3-methylbut-2-enyl diphosphate reductase, gene ispH (CHAB381_0483), UniProt A7I0N0, EC 1.17.7.4
  isopentenyl diphosphate + 2 oxidized [2Fe-2S]-[ferredoxin] + H2O = (2E)-4-hydroxy-3-methylbut-2-enyl diphosphate + 2 reduced [2Fe-2S]-[ferredoxin] + 2 H(+) [RHEA:24488]
  dimethylallyl diphosphate + 2 oxidized [2Fe-2S]-[ferredoxin] + H2O = (2E)-4-hydroxy-3-methylbut-2-enyl diphosphate + 2 reduced [2Fe-2S]-[ferredoxin] + 2 H(+) [RHEA:24825]
  Cofactors: [4Fe-4S] cluster
  Evidence for the pathway: by sequence model
